PLXNA3: pathway-derived functional interactions
Reactome functional interaction network. Organism: Homo sapiens.

- PLXNA3 acts on [catalysis, same complex, shared input] CDK5, CDK5R1, CRMP1, DPYSL2, DPYSL3, DPYSL4, DPYSL5.
- PLXNA3 acts on [catalysis] LIMK1, RRAS.
- PLXNA3 is acted on by [catalysis, same complex, shared input] FES.
- PLXNA3 is acted on by [catalysis] GSK3B.
- PLXNA3 is functionally linked, without direction, to [same complex, shared input] FARP2, NRP1, PAK1, PAK2, PAK3, RAC1, RND1, SEMA3A.
- PLXNA3 is functionally linked, without direction, to [same complex] FYN.